Regulon: L21_leader regulon
Species: Streptococcus dysgalactiae subsp. equisimilis GGS_124
Database: RegPrecise 3
Biological process: Ribosome biogenesis
Regulator family: RF00559
Regulog: L21_leader - Streptococcaceae
Regulator type: RNA regulatory element
Size: 1 genes in 1 operons
Method: comparative genomics reconstruction; positions are relative to the first gene's start codon

Regulated operons:
Operon rplU
  Element: ATCCTGTGCAACCGC... at -108 (score 52)
  rplU (SDEG_0786): LSU ribosomal protein L21p
